# 2-C-methyl-D-erythritol 2,4-cyclodiphosphate synthase (gene ISPF, UniProt A0Q6Y1, HMDBP12259); also called MECDP-synthase, MECPP-synthase, MECPS

Organism: Francisella tularensis subsp. novicida U112
EC: 4.6.1.12
Specific function: Involved in the biosynthesis of isopentenyl diphosphate (IPP) and dimethylallyl diphosphate (DMAPP), two major building blocks of isoprenoid compounds. Catalyzes the conversion of 4-diphosphocytidyl-2-C-methyl-D-erythritol 2-phosphate (CDP-ME2P) to 2-C-methyl-D-erythritol 2,4-cyclodiphosphate (ME-CPP) with a corresponding release of cytidine 5-monophosphate (CMP).
Domains: YgbB (PF02542)

## Pathways
Biosynthesis of secondary metabolites (map01110); isopentenyl diphosphate biosynthesis via DXP pathway; Terpenoid backbone biosynthesis (map00900)

## Associated metabolites
2-C-Methyl-D-erythritol

## Gene Ontology
Biological process: terpenoid biosynthetic process; isopentenyl diphosphate biosynthetic process, methylerythritol 4-phosphate pathway
Molecular function: metal ion binding; 2-C-methyl-D-erythritol 2,4-cyclodiphosphate synthase activity

## References
PMID 17550600